CASP14: innate immunity interactions
Curated in InnateDB. Organism: Homo sapiens.

CASP14 cleaves FLG (enzymatic eaction; CASP14 as enzyme, FLG as enzyme). protease assay, PMID 19286660
CASP14 cleaves FLG (protein cleavage; CASP14 as enzyme, FLG as enzyme target). cleavage assay, PMID 21654840
CASP14 cleaves profilaggrin (protein cleavage; CASP14 as enzyme, FLG as enzyme). protease assay, PMID 17515931
CASP14 cleaves profilaggrin (protein cleavage; CASP14 as enzyme, Flg as enzyme). protease assay, PMID 17515931